Reaction: UDP-alpha-D-galacturonate (MNXM1092) = UDP (MNXM1102128) + Pectin (MNXM91259)
Not balanced or not checked.
Compounds:
- UDP-alpha-D-galacturonate (MNXM1092; chebi:57635), C15H19N2O18P2, charge -3, SMILES O=C1C=CN([C@@H]2O[C@H](COP(=O)([O-])OP(=O)([O-])O[C@H]3O[C@H](C(=O)[O-])[C@H](O)[C@H](O)[C@H]3O)[C@@H](O)[C@H]2O)C(=O)N1
- UDP (MNXM1102128; chebi:58223), C9H11N2O12P2, charge -3, SMILES O=C1C=CN([C@@H]2O[C@H](COP(=O)([O-])OP(=O)([O-])[O-])[C@@H](O)[C@H]2O)C(=O)N1
- Pectin (MNXM91259; seedM:cpd11601)

The same reaction in each source database:
- ModelSEED: UDPgalacturonate = UDP + Pectin

Names: UDP-D-galacturonate:1,4-alpha-poly-D-galacturonate 4-alpha-D-galacturonosyltransferase; 4-alpha-D-galacturonosyltransferase; R05191; UDP-D-galacturonate:1,4-alpha-poly-D-galacturonate; polygalacturonate 4-alpha-galacturonosyltransferase
EC numbers: 2.4.1.43 (polygalacturonate 4-alpha-galacturonosyltransferase)
Source identifiers: ModelSEED rxn06879
MetaNetX MNXR135405
